Probable transcriptional regulatory protein YebC (yebC, b1864, UniProt P0A8A0)

Organism: Escherichia coli K-12 MG1655
General function: transcription, DNA-templated

Gene Ontology:
Function: cytoplasm; DNA binding; regulation of transcription, DNA-templated; transcription, DNA-templated